Pathway figure: Model whereby increased Fgfr3 signaling in chondrocytes causes premature synchondrosis closure and unification of ossification centers
Paper: FGFR3 promotes synchondrosis closure and fusion of ossification centers through the MAPK pathway. Takehiko Matsushita, et al. Hum Mol Genet. 2009 Jan 15;18(2):227-240. PMC2638772, Figure 9
Automatic matches of the figure's words to Homo sapiens gene names (unchecked): BMP2, BMP7, MAPK1

Caption: Model whereby increased Fgfr3 signaling in chondrocytes causes premature synchondrosis closure and unification of ossification centers. Increased Fgfr3 signaling induces premature exit from the cell cycle and accelerates the transition into hypertrophic chondrocytes. Increased Fgfr3 signaling also causes upregulation of Vegf in chondrocytes, promoting vascular invasion. Increased secretion of Bmp ligands and decreased secretion of Bmp antagonists result in enhanced osteoblast differentiation of osteoprogenitors in the periosteum, promoting bone formation and fusion of ossification centers. The upregulation of Vegf and Bmps and downregulation of Bmp antagonists are at least partially mediated by the MAPK pathway.
